SIRT1: pathway-derived functional interactions
Reactome functional interaction network. Organism: Homo sapiens.

SIRT1 acts on [activation, catalysis, same complex, shared input] H3-3A, H3C1, H3C15, H4C1.
SIRT1 acts on [activation, catalysis] HINT1.
SIRT1 acts on [activation, same reaction] RB1.
SIRT1 acts on [activation] ACSS2, AR, GPS2, MITF, NCOA2, NCOR2, PPARG, RXRA, TBL1X, TBL1XR1.
SIRT1 acts on [catalysis, same complex, shared input] FOXO1, TP53.
SIRT1 acts on [catalysis] TAF1A, TAF1B, TAF1C, TAF1D, TBP, TP63.
SIRT1 acts on and is inhibited (-) by [activation, inhibition] CREBBP, HDAC3, NCOR1, NR1D1.
SIRT1 inhibits (-) [inhibition] PML.
SIRT1 inhibits (-) and is acted on by [activation, inhibition, same complex, same reaction, shared input] EP300.
SIRT1 inhibits (-) and is acted on by [activation, inhibition] E2F1, SP1, TFDP1, TFDP2.
SIRT1 is acted on by [activation, catalysis, inhibition, same complex, shared input] FOXO3.
SIRT1 is acted on by [activation] RPS19BP1.
SIRT1 is acted on by [expression control] EGR1, MAX, USF1, USF2.
SIRT1 is functionally linked, without direction, to [catalysis, inhibition] TP73.
SIRT1 is functionally linked, without direction, to [same complex, same reaction, shared input] PPARGC1A.
SIRT1 is functionally linked, without direction, to [same complex, shared input] ARNT, BAX, DNAJB1, EPAS1, FHL2, FOXO4, H1-4, HDAC4, HSF1, HSPA1B, HSPA8, KAT2B, MEF2D, MYOD1, RRP8, SUV39H1, XRCC6.
SIRT1 is functionally linked, without direction, to [same reaction] CDK5, NRIP1, RAI1, RORA, RORB, RORC.
SIRT1 is inhibited by (-) [inhibition, same complex, shared input] CCAR2.